(3R)-2-(2-carboxyethyl)-3-methyl-6-oxocyclohex-1-ene-1-carboxyl-CoA (cpd35737) in ModelSEED biochemistry

formula C32H43N7O20P3S, charge -5, mass 970.708; SMILES C[C@@H]1CCC(=O)C(C(=O)SCCNC(=O)CCNC(=O)[C@H](O)C(C)(C)COP(=O)([O-])OP(=O)([O-])OC[C@H]2O[C@@H](n3cnc4c(N)ncnc43)[C@H](O)[C@@H]2OP(=O)([O-])[O-])=C1CCC(=O)[O-]; InChIKey YGPXJBGPTHBWOJ-FMCILZLBSA-I

Synonyms: (3E)-2-(2-carboxylatoethyl)-3-methyl-6-oxocyclohex-1-ene-1-carboxyl-CoA; COCHEA-CoA; COCHEA-CoA(4-)

MetaCyc CPD-21414; ChEBI 167101

Formed in:
- H2O + (5R,7aS)-7a-methyl-1,5-dioxo-3,5,6,7-tetrahydro-2H-indene-4-carboxyl-CoA <=> H+ + (3R)-2-(2-carboxyethyl)-3-methyl-6-oxocyclohex-1-ene-1-carboxyl-CoA (rxn42102)
- 9-carboxy-6-methyl-3,7-dioxononanoyl-CoA => H2O + (3R)-2-(2-carboxyethyl)-3-methyl-6-oxocyclohex-1-ene-1-carboxyl-CoA (rxn44501)